An enzyme

[Reaction]
ATP + H2O + lipopolysaccharidein = ADP + phosphate + lipopolysaccharideout

[Substrates]
ATP; H2O; lipopolysaccharide

[Products]
ADP; phosphate; lipopolysaccharide

This enzyme is lipopolysaccharide-transporting ATPase.
EC 3.6.3.39
Class: Hydrolases > Acting on acid anhydrides > Acting on acid anhydrides to catalyse transmembrane movement of substances
Systematic name: ATP phosphohydrolase (lipopolysaccharide-exporting)

[Comment]
ABC-type (ATP-binding cassette-type) ATPase, characterized by the presence of two similar ATP-binding domains. Does not undergo phosphorylation during the transport process. Enzymes of Gram-negative bacteria that export lipo-oligosaccharides and lipopolysaccharides.

[History]
EC 3.6.3.39 created 2000

[References]
Fath MJ and Kolter R. ABC transporters: bacterial exporters. Microbiol Rev 57:995-1017 (1993) PMID:8302219
Fernandez-Lopez M et al. Role of nodl and nodJ in lipo-chitooligosaccharide secretion in Azorhizobium caulinodans and Escherichia coli. Mol Microbiol 20:993-1000 (1996) PMID:8809752
Paulsen IT et al. Computer-based analyses of the protein constituents of transport systems catalysing export of complex carbohydrates in bacteria. Microbiology 143 ( Pt 8):2685-99 (1997) PMID:9274022
Saier MH Jr. Molecular phylogeny as a basis for the classification of transport proteins from bacteria, archaea and eukarya. Adv Microb Physiol 40:81-136 (1998) PMID:9889977
